Target: GRHL2
Organism: Homo sapiens
Identifier: Q6ISB3
Protein name: Grainyhead-like protein 2 homolog

Regulation collected from pathway and interaction resources:
- ZEB1 (Zinc finger E-box-binding homeobox 1) represses transcription of GRHL2 [ExTRI, JASPAR, NTNU.Curated, SIGNOR, TRRUST, DoRothEA confidence A; PMID 23814079, 23943797]
- ESR1 (Estrogen receptor) regulates transcription of GRHL2 [HTRIdb, PAZAR, ReMap, DoRothEA confidence B; PMID 18414489]
- FOXA1 (Hepatocyte nuclear factor 3-alpha) regulates transcription of GRHL2 [ARACNe-GTEx, PAZAR, ReMap, DoRothEA confidence B; PMID 21572391]
- GLI1 (Transcription activator GLI1) represses transcription of GRHL2 [TFactS; PMID 19095649]
- Binding partners, no direction known: GRHL1 [HINT, IntAct; PMID 12175488, 33961781, 35013237, 28514442]; GRHL3 [HPRD, Lit-BM-17; PMID 12549979]; LMO4 [HuRI, IntAct; PMID 25416956, 31515488, 32296183]

Intercellular roles and location: intracellular